Automatic matches of the figure's words to Homo sapiens gene names (unchecked): CHUK, VAV2, TLR2, IRF7, MAVS, TNF, TRADD, FOS, JUN, JAK3, FYN

Caption: EBV-miRNAs modulating inflammatory signaling pathways. This figure illustrates the strategies EBV-encoded miRNAs apply to regulate the inflammatory signaling pathways in B cells during EBV infection.1) NF-κB pathway: BART15-3p blocks the maturation of IL-1β, IL-16, and IL-18 by inhibiting NLRP3 recognition in NLRP3- NF-κB pathway. BHRF1-2-5p and BART17 serve as inhibitors of protein kinases in the NF-κB pathway.2) Type I interferons signaling pathway: BART6-3p, 13 and 19 block RIG-I recognition of viral double-stranded (ds) RNA, which subsequently perturbs the activation of type I interferons signaling pathway. BART1, 2, 3, 7, 8, and 20-5p negatively regulate the downstream effect of type I IFN signaling.3) MAPK pathway: BART3 and 22 hamper MKK3/6 phosphorylation in p38.4) JAK-STAT pathway: BART8 and 20-5p suppress STAT1 activity.5) Hippo pathway: BART3-3p triggers the activation of AP-1 trimer, thereby upregulating IL-6 expression. BART16 directly targets CREB binding protein (CBP) to block CREB-dependent transcription. BART1, 3, 5, 10, 13, 14, and 19 indirectly exert IFN-α repression, while BART7-3p and 21-3p indirectly exert IFN-β repression. BART16 downregulates TNF-α expression.Besides, the cascade effects of inflammatory cytokines can be disturbed by EBV-miRNAs, and BHRF1-2-5p and BART6-3p contribute to the immune evasion of cytokine-induced inflammatory response via targeting IL-1-receptor 1 and IL-6-receptor, respectively. Symbols: ↓ activation; ⊥ inhibition; ---–>indirect effect
Paper: EBV-microRNAs as Potential Biomarkers in EBV-related Fever: A Narrative Review. Wei-ting Wang, et al. Curr Mol Med. 2023 Dec 1;24(1). PMC10825793, F3
Pathway figure: EBV-miRNAs modulating inflammatory signaling pathways
